The Dipicolinic Acid Transporter (DPA-T) Family (TC 9.A.11)
===========================================================

Transporter Classification Database family. Class 9: Incompletely Characterized Transport Systems; subclass 9.A: Recognized transporters of unknown biochemical mechanism.

The products of the hexacistronic spoVA operon (spoVAA-F) of Bacillus subtilis is involved in the uptake of dipicolinic acid (DPA) into the forespore during sporulation and its release from the mature spore during germination (Paredes-Sabja et al., 2008). SpoVAA and SpoVAD have both been implicated in transport and shown to be integral membrane proteins (Vepachedu and Setlow, 2005). Homologues of these six proteins are found in other Bacillus species as well as in Geobacter kaustophilus and Oceanobacillus iheyensis. SpoVAD has homologues (or partial homologues) in many other bacteria as well. Moreover, SpoVAD and SpoVAC are homologous in their C-terminal domains, and the N-terminal domain of SpoVC (323 aas) is homologous to most of SpoVE (150 aas). SpoVAF is homologous to GerA1 (482 aas; 6 TMS) (P07868). It is not yet clear that all the proteins encoded within the spoVA operon are constituents of the transporter.

The generalized reaction believed to be catalyzed in the spoVA operon protein is:

DPAin DPAout

The release of dipicolinic acid (DPA) during the germination of Bacillus subtilis spores by the cationic surfactant dodecylamine exhibits a pH optimum of ~9 and a temperature optimum of 60oC. DPA release during dodecylamine germination with fourfold-elavated levels of the SpoVA proteins was about fourfold faster than DPA release during dodecylamine germination of wild-type spores and was inhibited by HgCl2 (Ramana et al., 2007). Spores carrying temperature-sensitive mutants in the spoVA operon were also temperature sensitive in DPA release during dodecylamine germination as well as in lysozyme germination of decoated spores. In addition to DPA, dodecylamine triggered the release of amounts of Ca2+ almost equivalent to those of DPA, and at least one other abundant spore small molecule, glutamic acid, was released in parallel with Ca2+ and DPA. These data indicate that (i) dodecylamine triggers spore germination by opening a channel in the inner membrane for Ca2+-DPA and other small molecules, (ii) this channel is composed at least in part of proteins, and (iii) SpoVA proteins are involved in the release of Ca2+-DPA and other small molecules during spore germination, perhaps by being a part of a channel in the spore's inner membrane (Ramana et al., 2007).